AGTR1: innate immunity interactions
Curated in InnateDB. Organism: Homo sapiens.

- AGTR1 interacts with PDE6H (physical association). two hybrid, PMID 25416956
- ARRB2 physically interacts with AGTR1 (physical interaction). anti tag coimmunoprecipitation, fibroblast, kidney, PMID 11226259
- GPRASP1 interacts with AGTR1 (physical association). pull down, PMID 15452121
- MAPK1 physically interacts with AGTR1 (physical interaction). anti tag coimmunoprecipitation, fibroblast, kidney, PMID 11226259
- RAF1 physically interacts with AGTR1 (physical interaction). anti tag coimmunoprecipitation, fibroblast, kidney, PMID 11226259